# Fuberidazole
KEGG compound C18737

## Properties
- Formula: C11H8N2O
- Exact mass: 184.0637
- Mol weight: 184.19

## Classification
- Pesticides > Pesticides > Fungicides > Others

## Cross-references
- CAS: 3878-19-1
- PubChem: 124489411
- ChEBI: 81926
